Human-GEM: Histidine metabolism
Organism: Homo sapiens
20 reactions and 43 genes.

reaction | equation | compartment | EC | gene rule | PMID
MAR04426: N-alpha-acetyltransferase 10, NatA catalytic subunit (acetylcarnosine) | acetylcarnosine + CoA + H+ <-> acetyl-CoA + carnosine | cytosol | 2.3.1.255 | NAA10 | 9916263, 11390029, 1127438
MAR05338: very-long-chain 3-oxoacyl-CoA synthase (acetyl-CoA) | acetyl-CoA + S-[2-carboxy-1-(1H-imidazol-4-yl)ethyl]-L-cysteine -> CoA + H+ + N-acetyl-S-[2-carboxy-1-(1H-imidazol-4-yl)ethyl]-L-cysteine | cytosol | 2.3.1.199 | ELOVL1 or ELOVL3 or ELOVL7 or ELOVL2 | 8898873, 11669511
MAR05339: N-acetyl-S-[2-carboxy-1-(1H-imidazol-4-yl)ethyl]-L-cysteine hydrolysis | H2O + N-acetyl-S-[2-carboxy-1-(1H-imidazol-4-yl)ethyl]-L-cysteine <-> acetate + S-[2-carboxy-1-(1H-imidazol-4-yl)ethyl]-L-cysteine | cytosol | 3.5.1.- | SIRT2 or SIRT6 or SIRT1 or SIRT5 or OARD1 or ACY3 or MACROD1 or NAAA or SIRT3 or NTAN1 or MACROD2 or SIRT7 | 11669511, 8898873
MAR05336: S-[2-carboxy-1-(1H-imidazol-4-yl)ethyl]glutathione hydrolysis | 2 H2O + S-[2-carboxy-1-(1H-imidazol-4-yl)ethyl]glutathione <-> glutamate + glycine + S-[2-carboxy-1-(1H-imidazol-4-yl)ethyl]-L-cysteine | cytosol | 3.5.1.- | SIRT6 or SIRT1 or SIRT5 or OARD1 or ACY3 or MACROD1 or SIRT3 or NTAQ1 or NTAN1 or SIRT7 | -
MAR04658: 5-Formiminotetrahydrofolate:L-glutamate N-formiminotransferase | 5-formiminotetrahydrofolate + glutamate <-> H+ + N-formimino-L-glutamate + THF | cytosol | 2.1.2.5 | FTCD | 10773664, 13672973, 14697341, 15272307, 7050870, 9677387
MAR05340: S-[2-carboxy-1-(1H-imidazol-4-yl)ethyl]-L-cysteine hydrolysis | H2O + S-[2-carboxy-1-(1H-imidazol-4-yl)ethyl]-L-cysteine -> NH4+ + S-[2-carboxy-1-(1H-imidazol-4-yl)ethyl]-3-thiolactate | cytosol | 3.5.1.- | SIRT2 or SIRT6 or SIRT1 or SIRT5 or OARD1 or ACY3 or NTAQ1 or NTAN1 or SIRT7 | 11669511
MAR08786: Imidazole acetaldehyde:NAD+ oxidoreductase | H2O + imidazole-4-acetaldehyde + NAD+ -> 2 H+ + imidazole-4-acetate + NADH | mitochondria | 1.2.1.4, 1.2.1.5 | ALDH2 or ALDH1B1 or ALDH7A1 | -
MAR04606: Formation of homocarnosine | 4-aminobutyrate + ATP + histidine -> ADP + H+ + homocarnosine + Pi | cytosol | 6.3.2.11 | CARNS1 | 448355, 487087
MAR04607: Hydrolysis of homocarnosine | H2O + homocarnosine -> 4-aminobutyrate + histidine | cytosol | 3.4.13.18, 3.4.13.20 | CNDP2 or CNDP1 | 2334521, 4026801
MAR04428: L-histidine carboxy-lyase (histamine-forming) | H+ + histidine -> CO2 + histamine | cytosol | 4.1.1.22, 4.1.1.28 | HDC | 11513473, 6778871
MAR04429: S-Adenosyl-L-methionine:histamine N-tele-methyltransferase | histamine + SAM -> H+ + N-methylhistamine + SAH | cytosol | 2.1.1.8 | HNMT | -
MAR04430: N-methylhistamine:oxygen oxidoreductase (deaminating) | H2O + N-methylhistamine + O2 -> H+ + H2O2 + methylimidazole-acetaldehyde + NH3 | cytosol | 1.4.3.4 | AOC1 or MAOB or AOC3 or AOC2 or MAOA | -
MAR04431: 3-Methylimidazole acetaldehyde:NAD+ oxidoreductase | H2O + methylimidazole-acetaldehyde + NAD+ -> 2 H+ + methylimidazoleacetic acid + NADH | cytosol | 1.2.1.5 | ALDH3B1 or ALDH3A1 or ALDH3B2 or ALDH1A3 | -
MAR08783: amine oxidase copper containing (histamine) | H2O + histamine + O2 -> H+ + H2O2 + imidazole-4-acetaldehyde + NH3 | cytosol | 1.4.3.21, 1.4.3.22 | AOC1 or AOC3 or AOC2 | -
MAR08784: Imidazole acetaldehyde:NAD+ oxidoreductase | H2O + imidazole-4-acetaldehyde + NAD+ -> 2 H+ + imidazole-4-acetate + NADH | cytosol | 1.2.1.3 | ALDH3A2 or ALDH2 or ALDH1B1 or ALDH9A1 or ALDH7A1 | -
MAR04437: L-histidine ammonia-lyase (urocanate-forming) | histidine -> H+ + NH3 + urocanate | cytosol | 4.3.1.3 | HAL | 9432011
MAR04712: 4,5-Dihydro-4-oxo-5-imidazolepropanoate hydro-lyase | H2O + urocanate -> 4-imidazolone-5-propanoate | cytosol | 4.2.1.49 | UROC1 | 14702039
MAR04660: 4-imidazolone-5-propanoate amidohydrolase | 4-imidazolone-5-propanoate + H2O -> H+ + N-formimino-L-glutamate | cytosol | 3.5.2.7 | AMDHD1 | 13739526, 13914653
MAR05337: GSH to S-[2-carboxy-1-(1H-imidazol-4-yl)ethyl]glutathione conversion | GSH + urocanate <-> S-[2-carboxy-1-(1H-imidazol-4-yl)ethyl]glutathione | cytosol | 2.5.1.- | ARID4B or UBIAD1 | 11669511
MAR09939: Formation of Methyl-Histidine | histidine + SAM <-> H+ + SAH + 3-Methylhistidine | cytosol | 2.1.1.- | - | 21962087